Actn4: innate immunity interactions
Curated in InnateDB. Organism: Mus musculus.

- Actn4 interacts with Nos2 (physical association; Nos2 dna). coimmunoprecipitation, macrophage, ascites, PMID 12960352; affinity chromatography technology, PMID 12960352